Curated chemical-gene interactions, Comparative Toxicogenomics Database
Organism: Bos taurus

Effects on cell and tissue processes:
- the compound results in decreased positive regulation of cell population proliferation, in Macrophages, Cell Line (PMID 26394380)

Compound: Citrinin (MeSH D002953)
